# Staphylococcal infection
KEGG disease H01175
Category: Bacterial infectious disease

Staphylococci are widespread as commensals of humans and animals where they colonize the skin or mucous membranes. Firstly, Staphylococcus lugdunensis is a most unusual coagulase-negative staphylococcus found on the human skin. It can cause infections at many sites including superficial skin infections, bacteremia, endocarditis, osteomyelitis, and breast abscess. Endocarditis caused by S. lugdunensis can lead to substantial morbidity and mortality. Secondly, Staphylococcus haemolyticus, found among the normal skin flora, is commonly isolated from the axillae, perineum, and inguinal areas of humans and causes septicemia, peritonitis, otitis, and urinary tract infections. S. haemolyticus is notorious for its multidrug resistance and historically early acquisition of resistance to methicillin and glycopeptide antibiotics. Finally, Staphylococcus pseudintermedius is an important opportunistic pathogen of dogs and cats. S. pseudintermedius colonization is very uncommon in humans. It is rarely isolated from human dog-bite wounds. The infection has been associated with wide range of symptoms such as bacteremia, a brain abscess, and pneumonia.

[Pathogens]
Staphylococcus lugdunensis
Staphylococcus haemolyticus
Staphylococcus pseudintermedius

[Drugs]
Vancomycin hydrochloride
Bacitracin
Clindamycin palmitate hydrochloride
Clindamycin hydrochloride

[Classification]
Human diseases in ICD-11 classification > 01 Certain infectious or parasitic diseases > Gastroenteritis or colitis of infectious origin > Bacterial foodborne intoxications > 1A10  Foodborne staphylococcal intoxication
Genome-based classification of infectious diseases > Bacterial infections > Infections caused by Gram-positive bacteria

[Comment]
Treatment was most commonly initiated with vancomycin and narrowed as antibiotic susceptibilities allowed.
Methicillin resistance has been reported.

[Cross-references]
ICD-11: 1A10
MeSH: D013203

[References]
Klotchko A et al. Staphylococcus lugdunensis: an emerging pathogen. South Med J 104:509-14 (2011) PMID:21886051 [description, pathogen, drug]
Liu PY et al. Staphylococcus lugdunensis infective endocarditis: a literature review and analysis of risk factors. J Microbiol Immunol Infect 43:478-84 (2010) PMID:21195974 [description, pathogen, drug]
Chopra A et al. Intracardiac lead endocarditis due to Staphylococcus lugdunensis. Int J Infect Dis 14 Suppl 3:e291-3 (2010) PMID:20434383 [description, pathogen]
Pada S et al. Utility of 16S ribosomal DNA sequencing in the diagnosis of Staphylococcus lugdunensis native valve infective endocarditis: case report and literature review. Int J Infect Dis 13:e511-3 (2009) PMID:19447659 [marker]
van Duijkeren E et al. Review on methicillin-resistant Staphylococcus pseudintermedius. J Antimicrob Chemother 66:2705-14 (2011) PMID:21930571 [descirption, pathogen]
Fitzgerald JR. The Staphylococcus intermedius group of bacterial pathogens: species re-classification, pathogenesis and the emergence of meticillin resistance. Vet Dermatol 20:490-5 (2009) PMID:20178486 [descirpiton, pathogen]
Weese JS and van Duijkeren E. Methicillin-resistant Staphylococcus aureus and Staphylococcus pseudintermedius in veterinary medicine. Vet Microbiol 140:418-29 (2010) doi:10.1016/j.vetmic.2009.01.039
Takeuchi F et al. Whole-genome sequencing of staphylococcus haemolyticus uncovers the extreme plasticity of its genome and the evolution of human-colonizing staphylococcal species. J Bacteriol 187:7292-308 (2005) doi:10.1128/JB.187.21.7292-7308.2005
